Wnt7b
Organism: Mus musculus
Protein name: Protein Wnt-7b

Receptors in cell-cell communication lists:
1. Fzd1 (Frizzled-1): listed by Baccin 2020, Cain 2020, CellTalkDB, ConnectomeDB2025, NicheNet v1, OmniPath ligrecextra, Skelly 2018, Yuzwa 2016; stimulation; secreted ligand; curators' verdict: not expressed; PMID 24032637, 15923619, 28733458
2. Fzd10 (Frizzled-10): listed by Baccin 2020, Cain 2020, CellTalkDB, ConnectomeDB2025, NicheNet v1, OmniPath ligrecextra, Skelly 2018; stimulation; secreted ligand; curators' verdict: not expressed; PMID 15923619, 29844390
3. Lrp5 (Low-density lipoprotein receptor-related protein 5): listed by Baccin 2020, Cain 2020, CellTalkDB, ConnectomeDB2025, NicheNet v1, OmniPath ligrecextra, Skelly 2018; stimulation; secreted ligand; curators' verdict: not expressed; PMID 15923619, 33545636, 15578921
4. Fzd4 (Frizzled-4): listed by CellTalkDB, ConnectomeDB2025, NicheNet v1; inferred from the human pair; predicted; PMID 24032637, 28733458
5. Adgra2 (Adhesion G protein-coupled receptor A2): listed by CellTalkDB, ConnectomeDB2025; inferred from the human pair; PMID 25373781, 28289266, 30304675
6. Fzd1+Lrp5: listed by CellChatDB v2, LIANA mouse consensus; WNT signalling; secreted signaling; KEGG: mmu04310; PMID 23209147
7. Fzd1+Lrp6: listed by CellChatDB v2, LIANA mouse consensus; WNT signalling; secreted signaling; KEGG: mmu04310; PMID 23209147
8. Fzd10+Lrp5: listed by CellChatDB v2, LIANA mouse consensus; WNT signalling; secreted signaling; KEGG: mmu04310; PMID 23209147
9. Fzd10+Lrp6: listed by CellChatDB v2, LIANA mouse consensus; WNT signalling; secreted signaling; KEGG: mmu04310; PMID 23209147
10. Fzd2+Lrp5: listed by CellChatDB v2, LIANA mouse consensus; WNT signalling; secreted signaling; KEGG: mmu04310; PMID 23209147
11. Fzd2+Lrp6: listed by CellChatDB v2, LIANA mouse consensus; WNT signalling; secreted signaling; KEGG: mmu04310; PMID 23209147
12. Fzd3 (Frizzled-3): listed by CellTalkDB, NicheNet v1; predicted; PMID 26939553
13. Fzd3+Lrp5: listed by CellChatDB v2, LIANA mouse consensus; WNT signalling; secreted signaling; KEGG: mmu04310; PMID 23209147
14. Fzd3+Lrp6: listed by CellChatDB v2, LIANA mouse consensus; WNT signalling; secreted signaling; KEGG: mmu04310; PMID 23209147
15. Fzd4+Lrp5: listed by CellChatDB v2, LIANA mouse consensus; WNT signalling; secreted signaling; KEGG: mmu04310; PMID 23209147
16. Fzd4+Lrp6: listed by CellChatDB v2, LIANA mouse consensus; WNT signalling; secreted signaling; KEGG: mmu04310; PMID 23209147
17. Fzd5+Lrp5: listed by CellChatDB v2, LIANA mouse consensus; WNT signalling; secreted signaling; KEGG: mmu04310; PMID 23209147
18. Fzd5+Lrp6: listed by CellChatDB v2, LIANA mouse consensus; WNT signalling; secreted signaling; KEGG: mmu04310; PMID 23209147
19. Fzd6+Lrp5: listed by CellChatDB v2, LIANA mouse consensus; WNT signalling; secreted signaling; KEGG: mmu04310; PMID 23209147
20. Fzd6+Lrp6: listed by CellChatDB v2, LIANA mouse consensus; WNT signalling; secreted signaling; KEGG: mmu04310; PMID 23209147
21. Fzd7 (Frizzled-7): listed by CellTalkDB, ConnectomeDB2025; PMID 29898920
22. Fzd7+Lrp5: listed by CellChatDB v2, LIANA mouse consensus; WNT signalling; secreted signaling; KEGG: mmu04310; PMID 23209147
23. Fzd7+Lrp6: listed by CellChatDB v2, LIANA mouse consensus; WNT signalling; secreted signaling; KEGG: mmu04310; PMID 23209147
24. Fzd8+Lrp5: listed by CellChatDB v2, LIANA mouse consensus; WNT signalling; secreted signaling; KEGG: mmu04310; PMID 23209147
25. Fzd8+Lrp6: listed by CellChatDB v2, LIANA mouse consensus; WNT signalling; secreted signaling; KEGG: mmu04310; PMID 23209147
26. Fzd9+Lrp5: listed by CellChatDB v2, LIANA mouse consensus; WNT signalling; secreted signaling; KEGG: mmu04310; PMID 23209147
27. Fzd9+Lrp6: listed by CellChatDB v2, LIANA mouse consensus; WNT signalling; secreted signaling; KEGG: mmu04310; PMID 23209147
28. Celsr3 (Cadherin EGF LAG seven-pass G-type receptor 3): listed by CellTalkDB; PMID 26939553
29. Fzd2 (Frizzled-2): listed by ConnectomeDB2025; inferred from the human pair; PMID 28733458
30. Fzd5 (Frizzled-5): listed by ConnectomeDB2025; inferred from the human pair; PMID 27869803, 28733458
31. Fzd8 (Frizzled-8): listed by ConnectomeDB2025; inferred from the human pair; PMID 28733458
32. Lrp6 (Low-density lipoprotein receptor-related protein 6): listed by ConnectomeDB2025; inferred from the human pair; PMID 20713706, 33545636
33. Reck (Reversion-inducing cysteine-rich protein with Kazal motifs): listed by ConnectomeDB2025; inferred from the human pair; PMID 30304675
34. Tmed5 (Transmembrane emp24 domain-containing protein 5): listed by LIANA mouse consensus